Pathway figure: Canonical pathway for A2B1 signaling
Paper: Regulation and functions of integrin α2 in cell adhesion and disease. Valery Adorno-Cruz, et al. Genes Dis. 2019 Mar;6(1):16-24. PMC6411621, Figure 3
Candidate Homo sapiens genes, from OCR of the figure and alias matching: PIK3R6, GPR162, PTK2, PIK3CA, PIK3CB, PIK3R5, PIK3R4, SRC, PIK3R3, PIK3CD, PIK3CG

Caption: Canonical pathway for α2β1 signaling. Upon collagen or laminin binding to integrin α2β1, a series of signaling events occur to promote survival, proliferation, migration, and invasion. Integrins are often recycled to provide a refreshed pool of integrins to the surface membrane.
